ADIPOQ (adiponectin, C1Q and collagen domain containing)
Signalling relations curated in SPIKE. Organism: Homo sapiens.

- Upstream: PPARG activates (+) ADIPOQ by transcription regulation [Iwaki 2003, PMID 12829629] [Okamura 2010, PMID 20592862]
- Upstream: FOXO1-CEBPA  activates (+) ADIPOQ by transcription regulation [van der Vos 2008, PMID 18391971] [Qiao 2006, PMID 17090532]